Possible Homo sapiens genes, matched automatically to the figure's text: C3, FH, THBD, C5, VWF

Caption: Model for the mechanisms leading from impaired regulation of the alternative pathway to hemolytic uremic syndrome (HUS). (A) Pathway in unaffected individuals. Factor H (FH) binds to the glycosaminoglycans and to C3b on endothelial surface and prevents the interaction of C3b with factor B (FB) to form the alternative pathway C3 convertase. In addition, together with membrane cofactor protein (MCP), FH acts as cofactor for factor I (FI)-mediated cleavage of C3b. FH also dissociates the C3 convertase of the alternative pathway (not shown). Thrombomodulin (THBD) enhances FI-mediated inactivation of C3b in the presence of FH. (B) Pathway in patients with mutations in complement regulatory genes for FH, MCP, FI, and THBD (loss-of-function mutants are indicated with dashed lines). C3b is not degraded efficiently and forms the C3 and C5 convertases of the alternative pathway. C5b initiates assembly of the terminal complement complex (C5b-9), leading (together with C5a) to cell injury and activation, with exocytosis of adhesion molecules (P-selectin) and von Willebrand factor (VWF), which favor platelet adhesion and aggregation, and expression of tissue factor, which activates coagulation. Subsequent cell detachment exposes the subendothelial matrix, followed by VWF binding to collagen, which amplifies the prothrombotic state. Aggregated platelets release procoagulant microvesicles (PMV) containing tissue factor, which facilitate assembly of clotting enzymes. A similar picture applies to patients with gain-of-function mutations in FB and C3 (indicated with thick lines). Mutant C3b does not bind FH and MCP and is resistant to degradation by FI. Both mutant C3 and mutant FB form a superconvertase that is resistant to dissociation by surface complement regulators. Abbreviations: aHUS, atypical HUS; GAG, glycosaminoglycans.
Paper: Glomerular Diseases Dependent on Complement Activation, Including Atypical Hemolytic Uremic Syndrome, Membranoproliferative Glomerulonephritis, and C3 Glomerulopathy: Core Curriculum 2015. Marina Noris, et al. Am J Kidney Dis. 2015 Aug;66(2):359-375. PMC4528072, F2
Pathway figure: Model for the mechanisms leading from impaired regulation of the alternative pathway to hemolytic uremic syndrome (HUS)
